ZINC17167211
organism not stated, Comparative Toxicogenomics Database, MeSH C000601359

ZINC17167211 results in increased activity of protein:
- PPARA (PMID 25491112)
